coumarin metabolism (to melilotic acid)

Organisms with evidence: not recorded in this copy
Source: MetaCyc

Steps:
1. H+ + coumarin + NADPH => 3,4-dihydrocoumarin + NADP+ (EC 1.3.-.-; RXN-8250)
   no enzyme is linked to this step in the database
2. H2O + 3,4-dihydrocoumarin => H+ + melilotate (EC 3.1.1.35; DIHYDROCOUMARIN-LIPASE-RXN)
   enzyme: dihydrocoumarin hydrolase, gene not recorded; activated by Ni2+; inhibited by copper sulfate, Zn2+

Identifier: PWY-5319
Pathway class: Coumarins Biosynthesis; Phenylpropanoid Derivative Degradation
Linked pathways: coumarin -> coumarin biosynthesis (via 2-coumarate)
Expected taxonomic range: Magnoliopsida
Expected taxonomic range: Magnoliopsida
